MNXR174948: oligopeptide-transporting ATPase

Reaction: H(+) [side 1] + ADP [side 1] + L-homocarnosine [side 1] + phosphate [side 1] = ATP [side 1] + L-homocarnosine [side 2] + H2O [side 1]
Mass and charge balanced. Transport between compartments.
Compounds:
- H(+) (MNXM1; mnx:PROTON), H, charge 1, SMILES [H+]
- ADP (MNXM40333; chebi:456216), C10H12N5O10P2, charge -3, SMILES NC1=NC=NC2=C1N=CN2[C@@H]1O[C@H](COP(=O)([O-])OP(=O)([O-])[O-])[C@@H](O)[C@H]1O
- L-homocarnosine (MNXM56612; chebi:143075), C10H16N4O3, charge 0, SMILES [NH3+]CCCC(=O)N[C@@H](CC1=CNC=N1)C(=O)[O-]
- phosphate (MNXM9; chebi:43474), HO4P, charge -2, SMILES [H]OP(=O)([O-])[O-]
- ATP (MNXM3; chebi:30616), C10H12N5O13P3, charge -4, SMILES NC1=NC=NC2=C1N=CN2[C@@H]1O[C@H](COP(=O)([O-])OP(=O)([O-])OP(=O)([O-])[O-])[C@@H](O)[C@H]1O
- H2O (WATER; mnx:WATER), H2O, charge 0, SMILES [H]O[H]
EC numbers: 3.6.3.23 (Transferred entry: 7.4.2.6)

The same reaction in each source database:
- ModelSEED rxn18635 (oligopeptide-transporting ATPase; 3.6.3.23-RXN.ce.metaexp.CPD-12185_CPD-12185; ATP phosphohydrolase (oligopeptide-importing); oligopeptide permease): H2O [inside] + ATP [inside] + Homocarnosine [outside] = ADP [inside] + Phosphate [inside] + H+ [inside] + Homocarnosine [inside]
